LINC00381 (Homo sapiens): relations recorded in Comparative Toxicogenomics Database

LINC00381 is affected by bisphenol A [PMID 31601247].